One subsystem of iLB1027_lipid, a genome-scale metabolic model of Phaeodactylum tricornutum CCAP 1055/1: 16 reactions and 18 genes.

- Acetaldehyde + H+ + Nicotinamide adenine dinucleotide phosphate - reduced => Ethanol + Nicotinamide adenine dinucleotide phosphate in the cytosol. Alcohol dehydrogenase (ethanol, NADP) (EC 1.1.1.71, 1.1.1.21, 1.1.1.2, 1.1.1.1, 1.1.1.184), encoded by ADH_1 or ADH_2.
- CO2 + H2O + Phosphoenolpyruvate => H+ + Oxaloacetate + Phosphate in the mitochondria. Phosphoenolpyruvate carboxylase, encoded by PEPCase_1.
- D-Lactate + Nicotinamide adenine dinucleotide <=> H+ + Nicotinamide adenine dinucleotide - reduced + Pyruvate in the mitochondria. D-lactate dehydrogenase (EC 1.1.1.28), encoded by PHATRDRAFT_46664.
- H+ + Pyruvate + Thiamine diphosphate => 2-(alpha-Hydroxyethyl)thiamine diphosphate + CO2 in the mitochondria. Pyruvate dehydrogenase (lipoamide), mitochondrial irreversible (EC 1.2.4.1, 2.2.1.6, 4.1.1.1), encoded by PDHA1.
- 2-(alpha-Hydroxyethyl)thiamine diphosphate + Lipoamide => S-Acetyldihydrolipoamide + Thiamine diphosphate in the mitochondria. Pyruvate dehydrogenase (lipoamide), mitochondrial irreversible (EC 1.2.4.1), encoded by PDHB1.
- S-Acetyldihydrolipoamide + Coenzyme A <=> Acetyl-CoA + Dihydrolipoamide in the mitochondria. Pyruvate dehydrogenase (dihydrolipoamide acetyltransferase) (EC 2.3.1.168, 2.3.1.12), encoded by DHLTA_4 or DHLTA_2 or DHLTA_1.
- Dihydrolipoamide + Nicotinamide adenine dinucleotide <=> H+ + Lipoamide + Nicotinamide adenine dinucleotide - reduced in the mitochondria. Glycine cleavage complex  lipoamide   mitochondrial (EC 1.8.1.4), encoded by DLDH.
- ATP + Bicarbonate + Pyruvate => ADP + H+ + Oxaloacetate + Phosphate in the mitochondria. Pyruvate carboxylase (EC 6.4.1.1), encoded by PYC1.
- Acetyl phosphate + ADP => Acetate + ATP in the cytosol. Acetate kinase (EC 2.7.2.15, 2.7.2.1), encoded by PHATRDRAFT_36256.
- Acetate + ATP + Coenzyme A => Acetyl-CoA + AMP + Diphosphate in the cytosol. Acetyl-CoA synthetase (EC 6.2.1.1), encoded by PHATRDRAFT_22974.
- ATP + Bicarbonate + Pyruvate => ADP + H+ + Oxaloacetate + Phosphate in the chloroplast. Pyruvate carboxylase, encoded by PYC2.
- Acetate + ATP + Coenzyme A => Acetyl-CoA + AMP + Diphosphate in the chloroplast. Acetyl-CoA Synthetase (EC 6.2.1.1), encoded by PHATRDRAFT_draft645.
- S-Acetyldihydrolipoamide + Coenzyme A <=> Acetyl-CoA + Dihydrolipoamide in the chloroplast. Pyruvate dehydrogenase (dihydrolipoamide acetyltransferase), chloroplast (EC 2.3.1.168, 2.3.1.12), encoded by DHLTA_3.
- Dihydrolipoamide + Nicotinamide adenine dinucleotide <=> H+ + Lipoamide + Nicotinamide adenine dinucleotide - reduced in the chloroplast. Dihydrolipoamide dehydrogenase (E3), chloroplast (EC 1.8.1.4), encoded by pDLDH1.
- 2-(alpha-Hydroxyethyl)thiamine diphosphate + Lipoamide => S-Acetyldihydrolipoamide + Thiamine diphosphate in the chloroplast. Pyruvate dehydrogenase (lipoamide), chloroplast irreversible (EC 1.2.4.1), encoded by PDH1.
- H+ + Pyruvate + Thiamine diphosphate => 2-(alpha-Hydroxyethyl)thiamine diphosphate + CO2 in the chloroplast. Pyruvate dehydrogenase (acetyl-transferring) (EC 1.2.4.1, 2.2.1.6, 4.1.1.1), encoded by PDH1.

Genes: pDLDH1, DLDH, PDH1, PDHA1, DHLTA_3, ADH_1, ADH_2, PYC1, PEPCase_1, PHATRDRAFT_46664, PDHB1, DHLTA_4, DHLTA_2, DHLTA_1, PHATRDRAFT_22974, PHATRDRAFT_36256, PYC2, PHATRDRAFT_draft645

Subsystem: Pyruvate metabolism